Relations of Homo sapiens PRNP in PhosphoSitePlus, through Pathway Commons

PRNP has its phosphorylation controlled by CDK5 [PMID 24360565, 24719451, 25572400].